Irr - Rhizobiales
Rhizobiales, RegPrecise 3

Biological process: Iron homeostasis
Effector: Heme
Regulator family: FUR
Regulator type: Transcription factor
Regulation mode: repressor
Genomes: Mesorhizobium loti MAFF303099 (20 genes); Rhizobium sp. NGR234 (21 genes); Brucella melitensis 16M (12 genes); Xanthobacter autotrophicus Py2 (19 genes); Agrobacterium tumefaciens str. C58 (Cereon) (27 genes); Rhizobium leguminosarum bv. viciae 3841 (25 genes); Bradyrhizobium japonicum USDA 110 (20 genes); Rhodopseudomonas palustris CGA009 (20 genes); Mesorhizobium sp. BNC1 (11 genes); Sinorhizobium meliloti 1021 (20 genes); Bartonella quintana str. Toulouse (11 genes); Bradyrhizobium sp. BTAi1 (11 genes); Nitrobacter winogradskyi Nb-255 (3 genes); Rhizobium etli CFN 42 (14 genes); Azorhizobium caulinodans ORS 571 (25 genes)
Most common sites: AGTTTAGAATAATTCTAAACT, ACTTTAGAACCGTTCAAAACT, TTTTTAGAAGGATTTGAAACT, AGTTTAGAACAATTCGAAACT, ATTTTGGAATTGTTCAAAACT, TATTTAGAACTATTCCAAACT

Regulated gene orthologs, most conserved first:
- mbfA (membrane-bound ferritin): 14 of 15 genomes (mlr4601, NGR_c36170, BMEI0354, Xaut_2011, Atu0251, RL0263, blr7895, RPA4303, Meso_4072, SMc00359, BQ11660, BBta_7128, RHE_CH00257, AZC_4085)
- sufB (ABC transporter involved in Fe-S cluster assembly, permease protein): 11 of 15 genomes (mlr0016, NGR_c15410, BMEI1042, Xaut_4469, Atu1824, RL2582, Meso_1781, SMc00530, BQ05950, RHE_CH02253, AZC_3615)
- sufC (ABC transporter involved in Fe-S cluster assembly, ATP-binding protein): 11 of 15 genomes (mlr0019, NGR_c15420, BMEI1041, Xaut_4468, Atu1823, RL2580, Meso_1780, SMc00531, BQ05960, RHE_CH02251, AZC_3614)
- sufD (ABC transporter involved in Fe-S cluster assembly, permease protein): 11 of 15 genomes (mlr0020, NGR_c15430, BMEI1040, Xaut_4467, Atu1822, RL2579, Meso_1779, SMc00532, BQ05970, RHE_CH02250, AZC_3613)
- sufS1 (Cysteine desulfurase (EC 2.8.1.7), SufS subfamily): 11 of 15 genomes (mlr0021, NGR_c15440, BMEI1039, Xaut_4466, Atu1821, RL2578, Meso_1778, SMc00533, BQ05980, RHE_CH02249, AZC_3612)
- PF01883 (PaaD-like protein (DUF59) involved in Fe-S cluster assembly): 11 of 15 genomes (mlr0023, NGR_c15450, BMEI1038, Xaut_4465, Atu1820, RL2577, Meso_1777, SMc00302, BQ05990, RHE_CH02248, AZC_3611)
- sufS2 (Cysteine desulfurase (EC 2.8.1.7)): 10 of 15 genomes (mlr0015, NGR_c15400, BMEI1043, Xaut_4470, Atu1825, RL2583, Meso_1782, SMc00529, RHE_CH02254, AZC_3616)
- bfr (Bacterioferritin): 9 of 15 genomes (mlr5526, NGR_c31840, Xaut_3765, bll6680, RPA3600, SMc03786, BBta_6242, Nwi_2475, AZC_2246)
- sufA (Iron binding protein SufA for iron-sulfur cluster assembly): 8 of 15 genomes (mlr0024, NGR_c15460, Atu1819, RL2576, Meso_1776, SMc00301, RHE_CH02247, AZC_3609)
- fssA (putative nifU-like iron-sulphur cluster scaffold protein): 7 of 15 genomes (mll5315, NGR_c00370, Atu0351, RL0400, Meso_4037, SMc01119, RHE_CH00381)
- bfd ([2Fe-2S]-binding protein, bacterioferritin): 7 of 15 genomes (msr5525, NGR_c31850, Xaut_3766, bsl6681, SMc03787, BBta_6243, Nwi_2476)
- rirA (Iron-responsive transcriptional regulator RirA, Rrf2 family): 7 of 15 genomes (mlr1147, NGR_c03450, BMEII0707, Atu0201, RL0777, SMc00785, RHE_CH00735)
- iprA (Iron-regulated protein A precursor): 6 of 15 genomes (mlr5523, NGR_c36600, Atu0288, RL0322, SMc00402, RHE_CH00304)
- fbpA (Ferric iron ABC transporter, periplasmic protein): 6 of 15 genomes (NGR_c03440, Xaut_3764, Atu0202, RPA4152, Meso_0170, SMc00784)
- hemA (5-aminolevulinate synthase (EC 2.3.1.37)): 5 of 15 genomes (NGR_c30700, Atu2613, RL4379, SMc03104, RHE_CH03846)
- hmuR (TonB-dependent haem/haemoglobin receptor): 5 of 15 genomes (NGR_c23520, Xaut_4191, bll7076, RPA2124, AZC_1632)
- irp6A (Iron ABC transporter periplasmic protein): 4 of 15 genomes (NGR_b11200, Atu3391, RL2713, SMb21432)
- irp6B (Iron ABC transporter permease component): 4 of 15 genomes (NGR_b11220, Atu3389, RL2714, SMb21430)
- irp6C (Iron ABC transporter, ATP-binding protein): 4 of 15 genomes (NGR_b11230, Atu3388, RL2715, SMb21429)
- hmuT (Hemin ABC transporter, hemin-binding protein): 4 of 15 genomes (Xaut_4192, blr7077, RPA2120, AZC_4385)
- hmuU (Hemin ABC transporter, permease protein): 4 of 15 genomes (Xaut_4193, blr7078, RPA2119, AZC_4386)
- hmuV (Hemin ABC transporter, ATPase component): 4 of 15 genomes (Xaut_4194, blr7079, RPA2118, AZC_4387)
- fumA (Fumarate hydratase class I, aerobic (EC 4.2.1.2)): 4 of 15 genomes (RL2703, bll5796, RPA3876, RHE_CH02385)
- PF00033 (cytochrome b561): 3 of 15 genomes (mlr4647, Xaut_1186, AZC_4058)
- fbpB (Ferric iron ABC transporter, permease protein): 3 of 15 genomes (Xaut_3763, RPA4153, Meso_0169)
- hmuP (Hemin ABC transporter, hemin uptake protein): 3 of 15 genomes (Xaut_4550, RPA2121, AZC_1578)
- fhuA (Ferric hydroxamate outer membrane receptor FhuA): 3 of 15 genomes (Atu4022, RPA1876, AZC_1626)
- ccmA (heme ABC transporter, ATPase subunit): 2 of 15 genomes (mll4333, BQ01080)
- ccmB (heme ABC transporter, permease subunit): 2 of 15 genomes (mll4332, BQ01070)
- ccmD (Cytochrome c-type biogenesis protein, interacts with CcmCE): 2 of 15 genomes (msl4331, BQ01050)
- ccmG (Cytochrome c-type biogenesis protein, thiol:disulfide oxidoreductase): 2 of 15 genomes (mll4330, BQ01040)
- hemH (Ferrochelatase, protoheme ferro-lyase (EC 4.99.1.1)): 2 of 15 genomes (NGR_c28500, SMc04019)
- ftr1 (High-affinity Fe2+/Pb2+ permease): 2 of 15 genomes (BMEII0883, Xaut_3198)
- PF00903 (putative lactoylglutathione lyase): 2 of 15 genomes (Xaut_4464, AZC_3610)
- fhuD (Ferric hydroxamate ABC transporter (TC 3.A.1.14.3), periplasmic substrate binding protein FhuD): 2 of 15 genomes (Atu4023, AZC_1624)
- fhuB (Ferric hydroxamate ABC transporter (TC 3.A.1.14.3), permease component FhuB): 2 of 15 genomes (Atu4024, AZC_1623)
- fhuC (Ferric hydroxamate ABC transporter (TC 3.A.1.14.3), ATP-binding protein FhuC): 2 of 15 genomes (Atu4025, AZC_1625)
- fiu (TonB-dependent siderophore recepror): 2 of 15 genomes (blr3904, BBta_3540)
- piuC (Hydrolase, involved in iron uptake): 2 of 15 genomes (blr3905, BBta_3541)
- exbB2 (Ferric siderophore transport system, proton channel): 2 of 15 genomes (blr3906, BBta_3543)
- exbD2 (biopolymer transport protein ExbD): 2 of 15 genomes (blr3907, BBta_3544)
- tonB2 (Ferric siderophore transport system energy transducer): 2 of 15 genomes (blr3908, BBta_3545)
- feoB (Ferrous iron transport protein B): 2 of 15 genomes (RPA4635, BBta_6110)
- katG (Catalase (EC 1.11.1.6) / Peroxidase (EC 1.11.1.7)): 1 of 15 genomes (mlr6940)
- tpd (Periplasmic protein p19 involved in high-affinity Fe2+ transport): 1 of 15 genomes (BMEII0885)
- COG0348 (Polyferredoxin): 1 of 15 genomes (BMEII0882)
- fatB (iron siderophore ABC transporter, periplasmic protein): 1 of 15 genomes (Atu2473)
- fatD (iron siderophore ABC transporter, permease protein): 1 of 15 genomes (Atu2474)
- fatC (iron siderophore ABC transporter, permease protein): 1 of 15 genomes (Atu2475)
- fatE (iron siderophore ABC transporter, ATPase protein): 1 of 15 genomes (Atu2476)
- irgA (iron-regulated outer membrane receptor irgA): 1 of 15 genomes (Atu3916)
- fdx (Ferredoxin, 2Fe-2S): 1 of 15 genomes (Atu1350)
- feuP (two component transcriptional regulator): 1 of 15 genomes (RL1433)
- feuQ (two-component sensor histidine kinase): 1 of 15 genomes (RL1434)
- lipA (outer membrane lipoprotein): 1 of 15 genomes (RL1435)
- cycH (Cytochrome c heme lyase subunit CcmH): 1 of 15 genomes (RL1436)
- cycJ (Cytochrome c-type biogenesis protein, heme chaperone): 1 of 15 genomes (RL1437)
- cycK (Cytochrome c heme lyase subunit cycK): 1 of 15 genomes (RL1438)
- cycL (Cytochrome c heme lyase subunit CcmL): 1 of 15 genomes (RL1439)
- coxS (Isoquinoline 1-oxidoreductase alpha subunit (EC 1.3.99.16)): 1 of 15 genomes (bll2737)
- coxL (Isoquinoline 1-oxidoreductase beta subunit (EC 1.3.99.16)): 1 of 15 genomes (bll2736)
- fhuA3 (Ferrichrome-iron outer membrane receptor): 1 of 15 genomes (bll7968)
- piuB (Uncharacterized iron-regulated membrane protein; Iron-uptake factor PiuB): 1 of 15 genomes (bll7967)
- fhuA1 (Outer membrane receptor for ferrienterochelin and colicins): 1 of 15 genomes (blr4504)
- exbB1 (putative exbB, uptake of enterochelin; tonB-dependent uptake of B colicins): 1 of 15 genomes (RPA2127)
- exbD1 (biopolymer transport protein ExbD/TolR): 1 of 15 genomes (RPA2128)
- tonB (possible energy transducer TonB, C-terminal region): 1 of 15 genomes (RPA2129)
- PF03929 (putative iron-regulated membrane protein): 1 of 15 genomes (RPA1875)
- iorAB (Indolepyruvate ferredoxin oxidoreductase, alpha and beta subunits): 1 of 15 genomes (RPA3195)
- ccmC (Cytochrome c-type biogenesis protein, heme lyase): 1 of 15 genomes (BQ01060)
- feoA (Ferrous iron transport protein A): 1 of 15 genomes (BBta_6109)
- PF01541 (Excinuclease ABC, C subunit-like): 1 of 15 genomes (RHE_CH02252)
- cbrA (iron siderophore ABC transporter, ATPase protein): 1 of 15 genomes (AZC_0183)
- cbrB (iron siderophore ABC transporter, permease protein): 1 of 15 genomes (AZC_0184)
- cbrC (iron siderophore ABC transporter, permease protein): 1 of 15 genomes (AZC_0185)
- cbrD (iron siderophore ABC transporter, substrate bindiing protein): 1 of 15 genomes (AZC_0186)
- PF08021 (iron-chelator utilization protein): 1 of 15 genomes (AZC_1622)
